OptFlux repository model iNF518: Nucleotide Salvage Pathways
Organism: Lactococcus lactis
27 reactions and 9 genes.

1. Deoxyadenosine deaminase (DADA), EC 3.5.4.4
   Deoxyadenosine + H2O + H => Deoxyinosine + Ammonium  (cytoplasm)
   Genes: llmg_0299

2. purine nucleoside phosphorylase Deoxyinosine (PUNP6), EC 2.4.2.1, 2.4.2.4
   Deoxyinosine + Phosphate <=> 2 Deoxy D ribose 1 phosphate + Hypoxanthine  (cytoplasm)
   Genes: llmg_1599

3. purine nucleoside phosphatase deoxyuridine (DURIPP), EC 2.4.2.1, 2.4.2.2, 2.4.2.3
   Deoxyuridine + Phosphate <=> 2 Deoxy D ribose 1 phosphate + Uracil  (cytoplasm)
   Genes: llmg_1720

4. purine nucleoside phosphorylase Deoxyadenosine (PUNP2), EC 2.4.2.1
   Deoxyadenosine + Phosphate <=> 2 Deoxy D ribose 1 phosphate + Adenine  (cytoplasm)
   Genes: llmg_1599

5. purine nucleoside phosphorylase Deoxyguanosine (PUNP4), EC 2.4.2.1, 2.4.2.4
   Deoxyguanosine + Phosphate <=> 2 Deoxy D ribose 1 phosphate + Guanine  (cytoplasm)
   Genes: llmg_1599

6. purine nucleoside phosphorylase Guanosine (PUNP3), EC 2.4.2.1, 2.4.2.15
   Guanosine + Phosphate <=> Guanine + alpha D Ribose 1 phosphate  (cytoplasm)
   Genes: llmg_1599

7. purine nucleoside phosphorylase Adenosine (PUNP1), EC 2.4.2.1
   Adenosine + Phosphate <=> Adenine + alpha D Ribose 1 phosphate  (cytoplasm)
   Genes: llmg_1599

8. purine nucleoside phosphorylase Inosine (PUNP5), EC 2.4.2.1, 2.4.2.15
   Inosine + Phosphate <=> Hypoxanthine + alpha D Ribose 1 phosphate  (cytoplasm)
   Genes: llmg_1599

9. purine nucleoside phosphorylase Xanthosine (PUNP7), EC 2.4.2.-, 2.4.2.1
   Phosphate + Xanthosine <=> alpha D Ribose 1 phosphate + Xanthine  (cytoplasm)
   Genes: llmg_1599

10. deoxyuridine kinase ATPDeoxyuridine (DURIK1), EC 2.7.1.145, 2.7.1.21
   ATP + Deoxyuridine => ADP + dUMP + H  (cytoplasm)
   Genes: llmg_0555

11. nucleoside diphosphate kinase ATPGDP (NDPK1), EC 2.7.4.6
   ATP + GDP <=> ADP + GTP  (cytoplasm)
   Genes: llmg_1119

12. nucleoside diphosphate kinase ATPUDP (NDPK2), EC 2.7.4.6
   ATP + UDP <=> ADP + UTP  (cytoplasm)

13. ribonucleoside triphosphate reductase UTP (RNTR4), EC 1.17.4.2
   Reduced_thioredoxin + UTP => dUTP + H2O + Oxidized_thioredoxin  (cytoplasm)
   Genes: llmg_1542 or llmg_0281

14. nucleoside diphosphate kinase ATPdUDP (NDPK6), EC 2.7.4.6
   ATP + dUDP <=> ADP + dUTP  (cytoplasm)

15. nucleoside diphosphate kinase ATPCDP (NDPK3), EC 2.7.4.6
   ATP + CDP <=> ADP + CTP  (cytoplasm)
   Genes: llmg_1119

16. ribonucleoside triphosphate reductase CTP (RNTR3), EC 1.17.4.2
   CTP + Reduced_thioredoxin => dCTP + H2O + Oxidized_thioredoxin  (cytoplasm)
   Genes: llmg_1542 or llmg_0281

17. nucleoside diphosphate kinase ATPdCDP (NDPK7), EC 2.7.4.6
   ATP + dCDP <=> ADP + dCTP  (cytoplasm)

18. nucleoside diphosphate kinase ATPdTDP (NDPK4), EC 2.7.4.6
   ATP + dTDP <=> ADP + dTTP  (cytoplasm)

19. ribonucleoside diphosphate reductase ADP (RNDR1), EC 1.17.4.1
   ADP + Reduced_thioredoxin => dADP + H2O + Oxidized_thioredoxin  (cytoplasm)
   Genes: llmg_1543 and llmg_1544

20. nucleoside diphosphate kinase ATPdADP (NDPK8), EC 2.7.4.6
   ATP + dADP <=> ADP + dATP  (cytoplasm)

21. ribonucleoside diphosphate reductase GDP (RNDR2), EC 1.17.4.1
   GDP + Reduced_thioredoxin => dGDP + H2O + Oxidized_thioredoxin  (cytoplasm)
   Genes: llmg_1543 and llmg_1544

22. nucleoside diphosphate kinase ATPdGDP (NDPK5), EC 2.7.4.6
   ATP + dGDP <=> ADP + dGTP  (cytoplasm)

23. ribonucleoside diphosphate reductase CDP (RNDR3), EC 1.17.4.1
   CDP + Reduced_thioredoxin => dCDP + H2O + Oxidized_thioredoxin  (cytoplasm)
   Genes: llmg_1543 and llmg_1544

24. ribonucleoside diphosphate reductase UDP (RNDR4), EC 1.17.4.1
   Reduced_thioredoxin + UDP => dUDP + H2O + Oxidized_thioredoxin  (cytoplasm)
   Genes: llmg_1543 and llmg_1544

25. ribonucleoside triphosphate reductase ATP (RNTR1), EC 1.17.4.2
   ATP + Reduced_thioredoxin => dATP + H2O + Oxidized_thioredoxin  (cytoplasm)
   Genes: llmg_1542 or llmg_0281

26. ribonucleoside triphosphate reductase GTP (RNTR2), EC 1.17.4.2
   GTP + Reduced_thioredoxin => dGTP + H2O + Oxidized_thioredoxin  (cytoplasm)
   Genes: llmg_1542 or llmg_0281

27. thymidine kinase ATPthymidine (TMDK1), EC 2.7.1.145, 2.7.1.21
   ATP + Thymidine => ADP + dTMP + H  (cytoplasm)
   Genes: llmg_0555